EC 1.1.98.3: decaprenylphospho-beta-D-ribofuranose 2-dehydrogenase (BRENDA) (part 1 of 2)
Reaction: trans,octacis-decaprenylphospho-beta-D-ribofuranose + FAD = trans,octacis-decaprenylphospho-beta-D-erythro-pentofuranosid-2-ulose + FADH2
Class: Oxidoreductases > Acting on the CH-OH group of donors > With other, known, physiological acceptors
Synonyms: decaprenylphospho-beta-D-ribofuranose 2-oxidase, decaprenylphosphoryl-beta-D-ribofuranose 2'-epimerase, decaprenylphosphoryl-beta-D-ribofuranose 2'-oxidase, decaprenylphosphoryl-beta-D-ribose 2'-epimerase, decaprenylphosphoryl-beta-D-ribose 2'-oxidase, decaprenylphosphoryl-beta-D-ribose 2-epimerase, decaprenylphosphoryl-beta-D-ribose oxidase, decaprenylphosphoryl-beta-D-ribose-2'-epimerase, decaprenylphosphoryl-D-ribose oxidase, DprE1, DprE2, MSMEG_6382, Rv3790
MetaCyc pathways: mycolyl-arabinogalactan-peptidoglycan complex biosynthesis

Protein in Mycobacterium tuberculosis: dprE1 (P9WJF1) [Trefzer 2010, Christophe 2009, Batt 2012, Batt 2015, Makarov 2015, Foo 2016, Landge 2015, Panda 2014, Naik 2014, Rogacki 2018, Karabanovich 2019]; dprE1 (P9WJF1) (Dpre1) [Mikusova 2005]; studied in [Riccardi 2013]; dprE1 (P9WJF0), dprE1 (P9WJF1) [Bhutani 2015]
Natural substrates and products in Mycobacterium tuberculosis: trans,octacis-decaprenylphospho-beta-D-ribofuranose + O2 + FAD -> trans,octacis-decaprenylphospho-beta-D-erythro-pentofuranosid-2-ulose + H2O2 + FADH2 [Batt 2015]; trans,octacis-decaprenylphospho-beta-D-ribofuranose + FAD -> trans,octacis-decaprenylphospho-beta-D-erythro-pentofuranosid-2-ulose + FADH2 [Makarov 2015, Foo 2016, Riccardi 2013, Landge 2015, Panda 2014, Naik 2014, Bhutani 2015]
Substrates and products in Mycobacterium tuberculosis: decaprenylphospho-beta-D-ribofuranose 2-oxidase DprE1 and decaprenylphospho-beta-D-erythro-pentofuranosid-2-ulose 2-reductase DprE2 together catalyze the epimerization of decaprenylphosphoryl-beta-D-ribofuranose to decaprenylphosphoryl-beta-D-arabinofuranose. Neither protein individually is sufficient to support the activity [Mikusova 2005]; trans,octacis-decaprenylphospho-beta-D-ribofuranose + resazurin + FAD -> trans,octacis-decaprenylphospho-beta-D-erythro-pentofuranosid-2-ulose + resorufin + FADH2 [Batt 2015]; the enzyme can use synthetic electron acceptors such as 2,6-dichlorophenolindophenol with good efficiency [Riccardi 2013]
Cofactors in Mycobacterium tuberculosis: FAD [Batt 2015, Makarov 2015, Foo 2016, Riccardi 2013, Landge 2015, Panda 2014, Naik 2014, Bhutani 2015]
Inhibitors (-) in Mycobacterium tuberculosis: 1-methyl-2,4,7-trinitroxanthone (mutations C387S and C387G confer resistance to 1-methyl-2,4,7-trinitroxanthone) [Trefzer 2010]; 2-[(2S)-2-methyl-1,4-dioxa-8-azaspiro[4.5]dec-8-yl]-8-nitro-6-(trifluoromethyl)-4H-1,3-benzothiazin-4-one (tuberculosis drug candidate with high activity against Mycobacterium tuberculosis in vitro and in vivo. Compound is activated in the bacterium by reduction of an essential nitro group to a nitroso derivative, which then specifically reacts with a cysteine residue in the active site of DprE1) [Trefzer 2010]; 3-nitro-N-[(1R)-1-phenylethyl]-5-(trifluoromethyl)benzamide (high activity against Mycobacterium smegmatis and Mycobacterium tuberculosis H37Rv but no significant activity against benzothiazinone-resistant strains with the mutations Cys387Ser or Cys387Gly in DprE1) [Trefzer 2010]; N-(2-(4-methoxyphenoxy)ethyl)-3,5-dinitrobenzamide (more than a ten-fold decrease in the number of colony-forming units is observed with both human and mouse primary cells at a N-(2-(4-methoxyphenoxy) ethyl)-3,5-dinitrobenzamide concentrations above 5 microM, compound is also highly active against multidrug-resistant and extensively drug-resistant clinical isolates. N-(2-(4-methoxyphenoxy)ethyl)-3,5-dinitrobenzamide shows a clear-cut effect on the synthesis of the arabinan domains of arabinogalactan and lipoarabinomannan, and inhibition of decaprenyl-phospho-arabinose formation in the treated extracts concurrent with the accumulation of decaprenylphospho-ribose. Target of the inhibitors is probably the heteromeric decaprenylphospho-ribose 29 epimerase encoded by the dprE1/dprE2 genes) [Christophe 2009]; N-(2-(benzyloxy)ethyl)-3,5-dinitrobenzamide (more than a ten-fold decrease in the number of colony-forming units is observed with both human and mouse primary cells at a N-(2-(benzyloxy)ethyl)-3,5-dinitrobenzamide concentrations above 5 microM, compound is also highly active against multidrug-resistant and extensively drug-resistant clinical isolates. N-(2-(benzyloxy)ethyl)-3,5-dinitrobenzamide shows a clear-cut effect on the synthesis of the arabinan domains of arabinogalactan and lipoarabinomannan, and inhibition of decaprenyl-phospho-arabinose formation in the treated extracts concurrent with the accumulation of decaprenylphospho-ribose. Target of the inhibitors is probably the heteromeric decaprenylphospho-ribose 29 epimerase encoded by the dprE1/dprE2 genes) [Christophe 2009]; 3-nitro-N-[(1R)-1-phenylethyl]-5-(trifluoromethyl)benzamide (forms a noncovalent complex with the enzyme) [Batt 2012]
Inhibitors (-) in Mycobacterium tuberculosis: 3-nitroso-N-[(1R)-1-phenylethyl]-5-(trifluoromethyl)benzamide (benzothiazinone-derived inhibitor, binding includes a covalent link to conserved Cys387, and trifluoromethyl group is a second key determinant of interaction with the enzyme) [Batt 2012]; (3,4-dihydroisoquinolin-2(1H)-yl)[1-[5-(1H-pyrrol-1-yl)-1,3,4-thiadiazol-2-yl]piperidin-4-yl]methanone [Batt 2015]; (4-benzylpiperazin-1-yl)[1-[5-(1H-pyrrol-1-yl)-1,3,4-thiadiazol-2-yl]piperidin-4-yl]methanone [Batt 2015]; (4-methylpiperidin-1-yl)[1-[5-(1H-pyrrol-1-yl)-1,3,4-thiadiazol-2-yl]piperidin-4-yl]methanone [Batt 2015]; 1-[1-[5-(1H-pyrrol-1-yl)-1,3,4-thiadiazol-2-yl]piperidine-4-carbonyl]piperidine-4-carboxylic acid [Batt 2015]; ethyl 1-[1-[5-(1H-pyrrol-1-yl)-1,3,4-thiadiazol-2-yl]piperidine-4-carbonyl]piperidine-4-carboxylate [Batt 2015]; N,N-dimethyl-1-[1-[5-(1H-pyrrol-1-yl)-1,3,4-thiadiazol-2-yl]piperidine-4-carbonyl]piperidine-4-carboxamide [Batt 2015]; [4-[(2H-1,3-benzodioxol-5-yl)methyl]piperazin-1-yl][1-[5-(1H-pyrrol-1-yl)-1,3,4-thiadiazol-2-yl]piperidin-4-yl]methanone [Batt 2015]; [4-[(4-fluorophenyl)methyl]piperidin-1-yl][1-[5-(1H-pyrrol-1-yl)-1,3,4-thiadiazol-2-yl]piperidin-4-yl]methanone [Batt 2015]; [4-[(methylamino)methyl]piperidin-1-yl][1-[5-(1H-pyrrol-1-yl)-1,3,4-thiadiazol-2-yl]piperidin-4-yl]methanone [Batt 2015]; [4-[(pyridin-2-yl)methyl]piperidin-1-yl][1-[5-(1H-pyrrol-1-yl)-1,3,4-thiadiazol-2-yl]piperidin-4-yl]methanone [Batt 2015]; [4-[(pyridin-3-yl)methyl]piperidin-1-yl][1-[5-(1H-pyrrol-1-yl)-1,3,4-thiadiazol-2-yl]piperidin-4-yl]methanone [Batt 2015]; 2-(4-butylpiperazin-1-yl)-8-(1H-pyrrol-1-yl)-6-(trifluoromethyl)-4H-1,3-benzothiazin-4-one (PyrBTZ03) [Makarov 2015]; 2-[(2S)-2-methyl-1,4-dioxa-8-azaspiro[4,5]dec-8-yl]-8-(1H-pyrrol-1-yl)-6-(trifluoromethyl)-4H-1,3-benzothiazin-4-one (PyrBTZ01) [Makarov 2015]; 2-[(2S)-2-methyl-1,4-dioxa-8-azaspiro[4,5]dec-8-yl]-8-nitro-6-(trifluoromethyl)-4H-1,3-benzothiazin-4-one (BTZ043) [Makarov 2015]; 2-[4-(cyclohexylmethyl)piperazin-1-yl]-8-(1H-pyrrol-1-yl)-6-(trifluoromethyl)-4H-1,3-benzothiazin-4-one (PyrBTZ02) [Makarov 2015]; 2-[4-(cyclohexylmethyl)piperazin-1-yl]-8-(2,5-dimethyl-1H-pyrrol-1-yl)-6-(trifluoromethyl)-4H-1,3-benzothiazin-4-one (PyrBTZ04) [Makarov 2015]; 2-[4-(cyclohexylmethyl)piperazin-1-yl]-8-nitro-6-(trifluoromethyl)-4H-1,3-benzothiazin-4-one (PBTZ169) [Makarov 2015, Panda 2014]; 2-[4-(cyclohexylmethyl)piperazin-1-yl]-8-nitro-6-(trifluoromethyl)-4H-1,3-benzothiazin-4-one (complete inhibition at 0.04 mM) [Foo 2016]
Inhibitors (-) in Mycobacterium tuberculosis: 3-{[(4-methoxyphenyl)methyl]amino}-6-(trifluoromethyl)quinoxaline-2-carboxylic acid (97% inhibition at 0.04 mM) [Foo 2016]; not inhibited by rifampin [Foo 2016]; 1-[(4-tert-butylphenyl)methyl]-3-nitro-1H-1,2,4-triazole [Riccardi 2013]; 2-[(2S)-2-methyl-1,4-dioxa-8-azaspiro[4.5]decan-8-yl]-8-nitro-6-(trifluoromethyl)-4H-1,3-benzothiazin-4-one [Riccardi 2013]; 3-nitro-N-[(1R)-1-phenylethyl]-5-(trifluoromethyl)benzamide [Riccardi 2013]; 6-bromo-3-methyl-8-nitro-2-phenylquinoline [Riccardi 2013]; ethyl {2-[(1,3-benzothiazole-2-carbonyl)amino]thiophene-3-carbonyl}carbamate [Riccardi 2013]; N-[2-(4-methoxyphenoxy)ethyl]-3,5-dinitrobenzamide [Riccardi 2013]; (4-(2-methoxyethyl)piperazin-1-yl)(6-methyl-7-nitro-5-(trifluoromethyl)benzo[d]thiazol-2-yl)methanone [Landge 2015]; (6-methyl-7-nitro-5-(trifluoromethyl)benzo[d]thiazol-2-yl)(piperidin-1-yl)methanone [Landge 2015]; (S)-(2-(6-methyl-7-nitro-5-(trifluoromethyl)benzo[d]thiazol-2-yl)-4,5-dihydrooxazol-4-yl)(pyrrolidin-1-yl)methanone [Landge 2015]; (S)-(2-(7-nitro-5-(trifluoromethyl)benzo[d]thiazol-2-yl)-4,5-dihydrooxazol-4-yl)(pyrrolidin-1-yl)methanone [Landge 2015]; (S)-7-nitro-2-(1-oxo-1-(pyrrolidin-1-yl)propan-2-ylcarbamoyl)-5-(trifluoromethyl)benzo[d]thiazole 3-oxide [Landge 2015]; (S)-N-(3-hydroxy-1-oxo-1-(pyrrolidin-1-yl)propan-2-yl)-6-methyl-7-nitro-5-(trifluoromethyl)benzo[d]thiazole-2-carboxamide [Landge 2015]; (S)-N-(4-hydroxy-1-oxo-1-(piperidin-1-yl)butan-2-yl)-6-methyl-7-nitro-5-(trifluoromethyl)benzo[d]thiazole-2-carboxamide [Landge 2015]; 2-(4,5-dihydrooxazol-2-yl)-7-nitro-5-(trifluoromethyl)benzo[d]thiazole 3-oxide [Landge 2015]; 2-(4-(2-methoxyethyl)piperazine-1-carbonyl)-7-nitro-5-(trifluoromethyl)benzo[d]thiazole 3-oxide [Landge 2015]; 2-(6-methyl-7-nitro-5-(trifluoromethyl)benzo[d]thiazol-2-yl)-4,5-dihydrooxazole [Landge 2015]; 2-(7-nitro-5-(trifluoromethyl)benzo[d]thiazol-2-yl)-4,5-dihydrooxazole [Landge 2015]; 2-(methoxymethyl)-7-nitro-5-(trifluoromethyl)benzo[d]thiazole [Landge 2015]; 2-(piperidine-1-carbonyl)-5-(trifluoromethyl)benzo[d]thiazol-7-ylboronic acid [Landge 2015]; 2-(piperidine-1-carbonyl)-5-(trifluoromethyl)benzo[d]thiazole-7-carbonitrile [Landge 2015]; 2-(piperidine-1-carbonyl)-5-(trifluoromethyl)benzo[d]thiazole-7-carboxylic acid [Landge 2015]; 3-(2-(piperidine-1-carbonyl)-5-(trifluoromethyl)benzo[d]thiazol-7-yl)-1,2,3-oxadiazol-3-ium-5-olate [Landge 2015]; 4-((2-methoxyethyl)piperazin-1-yl)(7-nitro-5-(trifluoromethyl)benzo[d]thiazol-2-yl)methanone [Landge 2015]
Inhibitors (-) in Mycobacterium tuberculosis: 4-((7-nitro-5-(trifluoromethyl)benzo[d]thiazol-2-yl)methyl)morpholine [Landge 2015]; 6-methyl-7-nitro-N-(pyridin-2-ylmethyl)-5-(trifluoromethyl)benzo[d]thiazole-2-carboxamide [Landge 2015]; 7-nitro-2-(piperidine-1-carbonyl)-5-(trifluoromethyl)benzo[d]thiazole 3-oxide [Landge 2015]; 7-nitro-2-(piperidine-1-carbonyl)benzo[d]thiazole-5-carbonitrile [Landge 2015]; 7-nitro-2-(pyridin-2-ylmethylcarbamoyl)-5-(trifluoromethyl)benzo[d]thiazole 3-oxide [Landge 2015]; 7-nitro-2-(pyridin-3-ylmethylcarbamoyl)-5-(trifluoromethyl)benzo[d]thiazole 3-oxide [Landge 2015]; 7-nitro-5-((trifluoromethyl)-1,3-benzothiazol-2-yl)-piperidin-1-ylmethanone [Landge 2015]; 7-nitro-N-(pyridin-2-ylmethyl)-5-(trifluoromethyl)benzo[d]thiazole-2-carboxamide [Landge 2015]; BTZ043 [Landge 2015, Naik 2014, Bhutani 2015]; morpholino(7-nitro-5-(trifluoromethyl)benzo[d]thiazol-2-yl)methanone [Landge 2015]; N-(pyridin-2-ylmethyl)-5-(trifluoromethyl)benzo[d]thiazole-2-carboxamide [Landge 2015]; N-methyl-7-nitro-2-(piperidine-1-carbonyl)benzo[d]thiazole-5-carboxamide [Landge 2015]; N-[(2S)-3-hydroxy-1-oxo-1-pyrrolidin-1-ylpropan-2-yl]-7-nitro-5-(trifluoromethyl)-1,3-benzothiazole-2-carboxamide [Landge 2015]; PBTZ169 [Landge 2015, Naik 2014]; 1,3-dimethyl-5-((3-(trifluoromethyl)benzylamino)methyl)-1Hpyrazolo[3,4-b]pyridin-6(7H)-one [Panda 2014]; 1-(6-methoxy-3-methyl-1-phenyl-1H-pyrazolo[3,4-b]pyridin-5-yl)-N-(3-(trifluoromethyl)benzyl)methanamine [Panda 2014]; 2-[(2S)-2-methyl-1,4-dioxa-8-azaspiro[4.5]decan-8-yl]-8-nitro-6-(trifluoromethyl)-4H-1,3-benzothiazin-4-one (BTZ043) [Panda 2014]; 3,7-dimethyl-1-phenyl-5-((3-(trifluoromethyl)benzylamino)-methyl)-1H-pyrazolo[3,4-b]pyridin-6(7H)-one [Panda 2014]; 3-(((3-methyl-6-oxo-1-phenyl-6,7-dihydro-1H-pyrazolo[3,4-b]-pyridin-5-yl)methylamino)methyl)benzonitrile [Panda 2014]; 3-cyclopropyl-1-phenyl-5-(((6-(trifluoromethyl)pyridin-2-yl)-methylamino)methyl)-1H-pyrazolo[3,4-b]pyridin-6(7H)-one [Panda 2014]; 3-cyclopropyl-1-phenyl-5-((3-(trifluoromethyl)benzylamino)-methyl)-1H-pyrazolo[3,4-b]pyridin-6(7H)-one [Panda 2014]; 3-cyclopropyl-5-(((3-methyl-6-(trifluoromethyl)pyridin-2-yl)-methylamino)methyl)-1-phenyl-1H-pyrazolo[3,4-b]pyridin-6(7H)-one [Panda 2014]; 3-cyclopropyl-5-((2-fluoro-3-(trifluoromethyl)benzylamino)-methyl)-1-phenyl-1H-pyrazolo[3,4-b]pyridin-6(7H)-one [Panda 2014]; 3-cyclopropyl-5-((2-fluoro-5-(trifluoromethyl)benzylamino)-methyl)-1-phenyl-1H-pyrazolo[3,4-b]pyridin-6(7H)-one [Panda 2014]; 3-cyclopropyl-5-((2-methyl-5-(trifluoromethyl)benzylamino)-methyl)-1-phenyl-1H-pyrazolo[3,4-b]pyridin-6(7H)-one [Panda 2014]
Inhibitors (-) in Mycobacterium tuberculosis: 3-isopropyl-5-((2-methyl-5-(trifluoromethyl)benzylamino)-methyl)-1-phenyl-1H-pyrazolo[3,4-b]pyridin-6(7H)-one [Panda 2014]; 3-methyl-1-(pyridin-2-yl)-5-((3-(trifluoromethyl)benzylamino)-methyl)-1H-pyrazolo[3,4-b]pyridin-6(7H)-one [Panda 2014]; 3-methyl-1-p-tolyl-5-((3-(trifluoromethyl)benzylamino)methyl)-1H-pyrazolo[3,4-b]pyridin-6(7H)-one [Panda 2014]; 3-methyl-1-phenyl-5-((3-(trifluoromethyl)benzylamino)methyl)-1H-pyrazolo[3,4-b]pyridin-6(7H)-one [Panda 2014]; 3-methyl-1-phenyl-5-((7-(trifluoromethyl)-3,4-dihydroisoquinolin-2(1H)-yl)methyl)-1H-pyrazolo[3,4-b]pyridin-6(7H)-one [Panda 2014]; 3-methyl-5-((2-methyl-5-(trifluoromethyl)benzylamino)methyl)-1-phenyl-1H-pyrazolo[3,4-b]pyridin-6(7H)-one [Panda 2014]; 3-methyl-5-((3-methylbenzylamino)methyl)-1-phenyl-1Hpyrazolo[3,4-b]pyridin-6(7H)-one [Panda 2014]; 3-methyl-5-((methyl(3-(trifluoromethyl)benzyl)amino)methyl)-1-phenyl-1H-pyrazolo[3,4-b]pyridin-6(7H)-one [Panda 2014]; 3-methyl-6-oxo-1-phenyl-N-(3-(trifluoromethyl)benzyl)-6,7-dihydro-1H-pyrazolo[3,4-b]pyridine-5-carboxamide [Panda 2014]; 5-((3,4-dimethylbenzylamino)methyl)-3-methyl-1-phenyl-1Hpyrazolo[3,4-b]pyridin-6(7H)-one [Panda 2014]; 5-((3-fluorobenzylamino)methyl)-3-methyl-1-phenyl-1Hpyrazolo[3,4-b]pyridin-6(7H)-one [Panda 2014]; 5-((benzylamino)methyl)-3-methyl-1-phenyl-1H-pyrazolo[3,4-b]-pyridin-6(7H)-one [Panda 2014]; ethyl {2-[(1,3-benzothiazole-2-carbonyl)amino]thiophene-3-carbonyl}carbamate (TCA1) [Panda 2014]; N-(2-fluoroethyl)-1-[(6-methoxy-5-methylpyrimidin-4-yl)methyl]-1H-pyrrolo[3,2-b]pyridine-3-carboxamide [Panda 2014]; (5-chloro-1-methyl-1H-pyrazol-4-yl)(3-endo-3-((5-fluoro-1H-indazol-3-yl)amino)-8-azabicyclo[3.2.1]oct-8-yl)methanone [Naik 2014]; (5-chloro-1-methyl-1H-pyrazol-4-yl)(4-((2-methoxyquinolin-4-yl)amino)piperidin-1-yl)methanone [Naik 2014]; (5-chloro-1-methyl-1H-pyrazol-4-yl)(4-((5-fluoro-1H-indazol-3-yl)amino)piperidin-1-yl)methanone [Naik 2014]; (5-chloro-1-methyl-1H-pyrazol-4-yl)(4-(cinnolin-4-ylamino)-piperidin-1-yl)methanone [Naik 2014]; 4-(((1R,3R,5S)-8-((4,5-dimethylisoxazol-3-yl)carbonyl)-8-azabicyclo[3.2.1]octan-3-yl)amino)-6,7-difluoroquinolin-2(1H)-one [Naik 2014]; 4-(((1R,3R,5S)-8-((5-chloro-1-methyl-1H-pyrazol-4-yl)carbonyl)-8-azabicyclo[3.2.1]octan-3-yl)amino)-1-methyl-1,8-naphthyridin-2(1H)-one [Naik 2014]; 4-(((1R,3R,5S)-8-((5-chloro-1-methyl-1H-pyrazol-4-yl)carbonyl)-8-azabicyclo[3.2.1]octan-3-yl)amino)-6,7-difluoro-1-methylquinolin-2(1H)-one [Naik 2014]; 4-(((1R,3R,5S)-8-((5-chloro-1-methyl-1H-pyrazol-4-yl)carbonyl)-8-azabicyclo[3.2.1]octan-3-yl)amino)-6-fluoro-1-methylquinolin-2(1H)-one [Naik 2014]
Inhibitors (-) in Mycobacterium tuberculosis: 4-(((1R,3R,5S)-8-((5-chloro-1-methyl-1H-pyrazol-4-yl)carbonyl)-8-azabicyclo[3.2.1]octan-3-yl)amino)-6-fluoroquinolin-2(1H)-one [Naik 2014]; 4-(((1R,3R,5S)-8-((5-chloro-1-methyl-1H-pyrazol-4-yl)carbonyl)-8-azabicyclo[3.2.1]octan-3-yl)amino)-6-phenylpyridin-2(1H)-one [Naik 2014]; 4-(((1R,3S,5S)-8-((5-chloro-1-methyl-1H-pyrazol-4-yl)carbonyl)-8-azabicyclo[3.2.1]octan-3-yl)amino)-6-fluoroquinolin-2(1H)-one [Naik 2014]; 4-(((2S,4R)-1-((5-chloro-1-methyl-1H-pyrazol-4-yl)carbonyl)-2-methylpiperidin-4-yl)amino)-6,7-difluoroquinolin-2(1H)-one [Naik 2014]; 4-(((2S,4R)-1-((5-chloro-1-methyl-1H-pyrazol-4-yl)carbonyl)-2-methylpiperidin-4-yl)amino)quinolin-2(1H)-one [Naik 2014]; 4-(((2S,4S)-1-((5-chloro-1-methyl-1H-pyrazol-4-yl)carbonyl)-2-methylpiperidin-4-yl)amino)quinolin-2(1H)-one [Naik 2014]; 4-((1-((1,5-dimethyl-1H-1,2,3-triazol-4-yl)carbonyl)piperidin-4-yl)amino)-6-fluoroquinolin-2(1H)-one [Naik 2014]; 4-((1-((1,5-dimethyl-1H-pyrazol-4-yl)carbonyl)piperidin-4-yl)-amino)quinolin-2(1H)-one [Naik 2014]; 4-((1-((1-methyl-1H-pyrazol-4-yl)carbonyl)piperidin-4-yl)amino)-quinolin-2(1H)-one [Naik 2014]; 4-((1-((4,5-dimethyl-1,2-oxazol-3-yl)carbonyl)piperidin-4-yl)-amino)-6,7-difluoroquinolin-2(1H)-one [Naik 2014]; 4-((1-((4,5-dimethylisoxazol-3-yl)carbonyl)piperidin-4-yl)amino)-6,7-difluoro-1-methylquinolin-2(1H)-one [Naik 2014]; 4-((1-((4,5-dimethylisoxazol-3-yl)carbonyl)piperidin-4-yl)amino)-6-fluoroquinolin-2(1H)-one [Naik 2014]; 4-((1-((5-chloro-1-ethyl-1H-pyrazol-4-yl)carbonyl)piperidin-4-yl)-amino)-6-fluoroquinolin-2(1H)-one [Naik 2014]; 4-((1-((5-chloro-1-isopropyl-1H-pyrazol-4-yl)carbonyl)piperidin-4-yl)amino)quinolin-2(1H)-one [Naik 2014]; 4-((1-((5-chloro-1-methyl-1H-pyrazol-4-yl)carbonyl)azetidin-3-yl)amino)quinolin-2(1H)-one [Naik 2014]; 4-((1-((5-chloro-1-methyl-1H-pyrazol-4-yl)carbonyl)piperidin-4-yl)amino)-1-ethylquinolin-2(1H)-one [Naik 2014]; 4-((1-((5-chloro-1-methyl-1H-pyrazol-4-yl)carbonyl)piperidin-4-yl)amino)-1-methylquinolin-2(1H)-one [Naik 2014]; 4-((1-((5-chloro-1-methyl-1H-pyrazol-4-yl)carbonyl)piperidin-4-yl)amino)-6,7-difluoro-1-methylquinolin-2(1H)-one [Naik 2014]; 4-((1-((5-chloro-1-methyl-1H-pyrazol-4-yl)carbonyl)piperidin-4-yl)amino)-6,7-difluoroquinolin-2(1H)-one [Naik 2014]; 4-((1-((5-chloro-1-methyl-1H-pyrazol-4-yl)carbonyl)piperidin-4-yl)amino)-6-fluoroquinolin-2(1H)-one [Naik 2014]; 4-((1-((5-chloro-1-methyl-1H-pyrazol-4-yl)carbonyl)piperidin-4-yl)amino)-6-phenylpyridin-2(1H)-one [Naik 2014]
Inhibitors (-) in Mycobacterium tuberculosis: 4-((1-((5-chloro-1-methyl-1H-pyrazol-4-yl)carbonyl)piperidin-4-yl)amino)-7,8-difluoroquinolin-2(1H)-one [Naik 2014]; 4-((1-((5-chloro-1-methyl-1H-pyrazol-4-yl)carbonyl)piperidin-4-yl)amino)-7-fluoroquinolin-2(1H)-one [Naik 2014]; 4-((1-((5-chloro-1-methyl-1H-pyrazol-4-yl)carbonyl)piperidin-4-yl)amino)-8-fluoroquinolin-2(1H)-one [Naik 2014]; 4-((1-((5-chloro-1-methyl-1H-pyrazol-4-yl)carbonyl)piperidin-4-yl)amino)quinolin-2(1H)-one [Naik 2014]; 4-((1-((5-chloro-1-methyl-1H-pyrazol-4-yl)carbonyl)piperidin-4-yl)methylamino)quinolin-2(1H)-one [Naik 2014]; 4-((1-((5-chloro-1-methyl-1H-pyrazol-4-yl)carbonyl)piperidin-4-yl)oxy)quinolin-2(1H)-one [Naik 2014]; 4-((1-((5-chloro-1-methyl-1H-pyrazol-4-yl)carbonyl)pyrrolidin-3-yl)amino)quinolin-2(1H)-one [Naik 2014]; 4-((3-endo-8-((4,5-Dimethyl-1,2-oxazol-3-yl)carbonyl)-8-azabicyclo[3.2.1]oct-3-yl)amino)-6,7-difluoro-1-methylquinolin-2(1H)-one [Naik 2014]; 4-((3-endo-8-((5-chloro-1-methyl-1H-pyrazol-4-yl)carbonyl)-8-azabicyclo[3.2.1]oct-3-yl)amino)-6,7-difluoroquinolin-2(1H)-one [Naik 2014]; 6-fluoro-4-((1-((1-methyl-5-(trifluoromethyl)-1H-pyrazol-4-yl)-carbonyl)piperidin-4-yl)amino)quinolin-2(1H)-one [Naik 2014]; 8-((3-endo-8-((4,5-dimethyl-1,2-oxazol-3-yl)carbonyl)-8-azabicyclo[3.2.1]oct-3-yl)amino)-5-methylpyrido[2,3-b]pyrazin-6(5H)-one [Naik 2014]; isoniazid [Naik 2014]; moxifloxacin [Naik 2014]; N-(2-fluoroethyl)-1-((6-methoxy-5-methylpyrimidin-4-yl)methyl)-1H-pyrrolo[3,2-b]pyridine-3-carboxamide [Naik 2014]; rifampicin [Naik 2014]; TCA1 [Naik 2014]; TMC207 [Naik 2014]; 4-benzyl-3-(3,5-dinitrophenyl)-5-[(4-methoxybenzyl)-sulfanyl]-4H-1,2,4-triazole [Karabanovich 2019]; 4-benzyl-3-(benzylsulfanyl)-5-(3,5-dinitrophenyl)-4H-1,2,4-triazole [Karabanovich 2019]; 4-benzyl-3-benzylsulfanyl-5-[3-nitro-5-(trifluoromethyl)-phenyl]-4H-1,2,4-triazole [Karabanovich 2019]; 4-benzyl-3-[(4-methoxybenzyl)sulfanyl]-5-[3-nitro-5-(trifluoromethyl)phenyl]-4H-1,2,4-triazole [Karabanovich 2019]
IC50 in Mycobacterium tuberculosis: 0.000054 mM for [4-[(4-fluorophenyl)methyl]piperidin-1-yl][1-[5-(1H-pyrrol-1-yl)-1,3,4-thiadiazol-2-yl]piperidin-4-yl]methanone (at pH 7.5 and 22°C) [Batt 2015]; 0.00026 mM for (3,4-dihydroisoquinolin-2(1H)-yl)[1-[5-(1H-pyrrol-1-yl)-1,3,4-thiadiazol-2-yl]piperidin-4-yl]methanone (at pH 7.5 and 22°C) [Batt 2015]; 0.0004 mM for [4-[(2H-1,3-benzodioxol-5-yl)methyl]piperazin-1-yl][1-[5-(1H-pyrrol-1-yl)-1,3,4-thiadiazol-2-yl]piperidin-4-yl]methanone (at pH 7.5 and 22°C) [Batt 2015]; 0.00044 mM for [4-[(pyridin-3-yl)methyl]piperidin-1-yl][1-[5-(1H-pyrrol-1-yl)-1,3,4-thiadiazol-2-yl]piperidin-4-yl]methanone (at pH 7.5 and 22°C) [Batt 2015]; 0.0012 mM for (4-benzylpiperazin-1-yl)[1-[5-(1H-pyrrol-1-yl)-1,3,4-thiadiazol-2-yl]piperidin-4-yl]methanone (at pH 7.5 and 22°C) [Batt 2015]; 0.0017 mM for (4-methylpiperidin-1-yl)[1-[5-(1H-pyrrol-1-yl)-1,3,4-thiadiazol-2-yl]piperidin-4-yl]methanone (at pH 7.5 and 22°C) [Batt 2015]; 0.0026 mM for [4-[(pyridin-2-yl)methyl]piperidin-1-yl][1-[5-(1H-pyrrol-1-yl)-1,3,4-thiadiazol-2-yl]piperidin-4-yl]methanone (at pH 7.5 and 22°C) [Batt 2015]; 0.0036 mM for ethyl 1-[1-[5-(1H-pyrrol-1-yl)-1,3,4-thiadiazol-2-yl]piperidine-4-carbonyl]piperidine-4-carboxylate (at pH 7.5 and 22°C) [Batt 2015]; 0.021 mM for N,N-dimethyl-1-[1-[5-(1H-pyrrol-1-yl)-1,3,4-thiadiazol-2-yl]piperidine-4-carbonyl]piperidine-4-carboxamide (at pH 7.5 and 22°C) [Batt 2015]; 0.1 mM for [4-[(methylamino)methyl]piperidin-1-yl][1-[5-(1H-pyrrol-1-yl)-1,3,4-thiadiazol-2-yl]piperidin-4-yl]methanone (IC50 above 0.1 mM, at pH 7.5 and 22°C) [Batt 2015]; 0.1 mM for 1-[1-[5-(1H-pyrrol-1-yl)-1,3,4-thiadiazol-2-yl]piperidine-4-carbonyl]piperidine-4-carboxylic acid (IC50 above 0.1 mM, at pH 7.5 and 22°C) [Batt 2015]; 0.00000425 mM for 2-[(2S)-2-methyl-1,4-dioxa-8-azaspiro[4,5]dec-8-yl]-8-nitro-6-(trifluoromethyl)-4H-1,3-benzothiazin-4-one (at pH 7.5 and 30°C) [Makarov 2015]; 0.00161 mM for 2-[(2S)-2-methyl-1,4-dioxa-8-azaspiro[4,5]dec-8-yl]-8-(1H-pyrrol-1-yl)-6-(trifluoromethyl)-4H-1,3-benzothiazin-4-one (at pH 7.5 and 30°C) [Makarov 2015]; 0.00734 mM for 2-[4-(cyclohexylmethyl)piperazin-1-yl]-8-(1H-pyrrol-1-yl)-6-(trifluoromethyl)-4H-1,3-benzothiazin-4-one (at pH 7.5 and 30°C) [Makarov 2015]; 0.000026 mM for 7-nitro-2-(pyridin-2-ylmethylcarbamoyl)-5-(trifluoromethyl)benzo[d]thiazole 3-oxide (pH and temperature not specified in the publication) [Landge 2015]; 0.000027 mM for 2-(4-(2-methoxyethyl)piperazine-1-carbonyl)-7-nitro-5-(trifluoromethyl)benzo[d]thiazole 3-oxide (pH and temperature not specified in the publication) [Landge 2015]
IC50 in Mycobacterium tuberculosis: 0.00006 mM for (S)-7-nitro-2-(1-oxo-1-(pyrrolidin-1-yl)propan-2-ylcarbamoyl)-5-(trifluoromethyl)benzo[d]thiazole 3-oxide (pH and temperature not specified in the publication) [Landge 2015]; 0.000095 mM for 7-nitro-2-(piperidine-1-carbonyl)-5-(trifluoromethyl)benzo[d]thiazole 3-oxide (pH and temperature not specified in the publication) [Landge 2015]; 0.000213 mM for 7-nitro-5-((trifluoromethyl)-1,3-benzothiazol-2-yl)-piperidin-1-ylmethanone (pH and temperature not specified in the publication) [Landge 2015]; 0.000247 mM for 4-((2-methoxyethyl)piperazin-1-yl)(7-nitro-5-(trifluoromethyl)benzo[d]thiazol-2-yl)methanone (pH and temperature not specified in the publication) [Landge 2015]; 0.000276 mM for 2-(4,5-dihydrooxazol-2-yl)-7-nitro-5-(trifluoromethyl)benzo[d]thiazole 3-oxide (pH and temperature not specified in the publication) [Landge 2015]; 0.0003 mM for morpholino(7-nitro-5-(trifluoromethyl)benzo[d]thiazol-2-yl)methanone (pH and temperature not specified in the publication) [Landge 2015]; 0.000349 mM for N-[(2S)-3-hydroxy-1-oxo-1-pyrrolidin-1-ylpropan-2-yl]-7-nitro-5-(trifluoromethyl)-1,3-benzothiazole-2-carboxamide (pH and temperature not specified in the publication) [Landge 2015]; 0.000452 mM for 7-nitro-N-(pyridin-2-ylmethyl)-5-(trifluoromethyl)benzo[d]thiazole-2-carboxamide (pH and temperature not specified in the publication) [Landge 2015]; 0.000654 mM for (S)-(2-(7-nitro-5-(trifluoromethyl)benzo[d]thiazol-2-yl)-4,5-dihydrooxazol-4-yl)(pyrrolidin-1-yl)methanone (pH and temperature not specified in the publication) [Landge 2015]; 0.0012 mM for (S)-(2-(6-methyl-7-nitro-5-(trifluoromethyl)benzo[d]thiazol-2-yl)-4,5-dihydrooxazol-4-yl)(pyrrolidin-1-yl)methanone (pH and temperature not specified in the publication) [Landge 2015]; 0.0012 mM for (S)-N-(3-hydroxy-1-oxo-1-(pyrrolidin-1-yl)propan-2-yl)-6-methyl-7-nitro-5-(trifluoromethyl)benzo[d]thiazole-2-carboxamide (pH and temperature not specified in the publication) [Landge 2015]; 0.0012 mM for (S)-N-(4-hydroxy-1-oxo-1-(piperidin-1-yl)butan-2-yl)-6-methyl-7-nitro-5-(trifluoromethyl)benzo[d]thiazole-2-carboxamide (pH and temperature not specified in the publication) [Landge 2015]; 0.0012 mM for 6-methyl-7-nitro-N-(pyridin-2-ylmethyl)-5-(trifluoromethyl)benzo[d]thiazole-2-carboxamide (pH and temperature not specified in the publication) [Landge 2015]; 0.0017 mM for (4-(2-methoxyethyl)piperazin-1-yl)(6-methyl-7-nitro-5-(trifluoromethyl)benzo[d]thiazol-2-yl)methanone (pH and temperature not specified in the publication) [Landge 2015]
IC50 in Mycobacterium tuberculosis: 0.0018 mM for 7-nitro-2-(piperidine-1-carbonyl)benzo[d]thiazole-5-carbonitrile (pH and temperature not specified in the publication) [Landge 2015]; 0.0022 mM for (6-methyl-7-nitro-5-(trifluoromethyl)benzo[d]thiazol-2-yl)(piperidin-1-yl)methanone (pH and temperature not specified in the publication) [Landge 2015]; 0.0039 mM for 2-(6-methyl-7-nitro-5-(trifluoromethyl)benzo[d]thiazol-2-yl)-4,5-dihydrooxazole (pH and temperature not specified in the publication) [Landge 2015]; 0.0052 mM for 4-((7-nitro-5-(trifluoromethyl)benzo[d]thiazol-2-yl)methyl)morpholine (pH and temperature not specified in the publication) [Landge 2015]; 0.0059 mM for 2-(methoxymethyl)-7-nitro-5-(trifluoromethyl)benzo[d]thiazole (pH and temperature not specified in the publication) [Landge 2015]; 0.0282 mM for 3-(2-(piperidine-1-carbonyl)-5-(trifluoromethyl)benzo[d]thiazol-7-yl)-1,2,3-oxadiazol-3-ium-5-olate (pH and temperature not specified in the publication) [Landge 2015]; 0.053 mM for N-methyl-7-nitro-2-(piperidine-1-carbonyl)benzo[d]thiazole-5-carboxamide (pH and temperature not specified in the publication) [Landge 2015]; 0.1 mM for 2-(piperidine-1-carbonyl)-5-(trifluoromethyl)benzo[d]thiazole-7-carboxylic acid (IC50 above 0.1 mM, pH and temperature not specified in the publication) [Landge 2015]; 0.1 mM for N-(pyridin-2-ylmethyl)-5-(trifluoromethyl)benzo[d]thiazole-2-carboxamide (IC50 above 0.1 mM, pH and temperature not specified in the publication) [Landge 2015]; 0.000005 mM for 4-((1-((5-chloro-1-methyl-1H-pyrazol-4-yl)carbonyl)piperidin-4-yl)amino)-6-fluoroquinolin-2(1H)-one (at pH 8.5 and 25°C) [Naik 2014]; 0.000006 mM for 4-((1-((4,5-dimethylisoxazol-3-yl)carbonyl)piperidin-4-yl)amino)-6-fluoroquinolin-2(1H)-one (at pH 8.5 and 25°C) [Naik 2014]; 0.000006 mM for 4-((1-((5-chloro-1-methyl-1H-pyrazol-4-yl)carbonyl)piperidin-4-yl)amino)-6,7-difluoroquinolin-2(1H)-one (at pH 8.5 and 25°C) [Naik 2014]; 0.000007 mM for 4-(((1R,3R,5S)-8-((4,5-dimethylisoxazol-3-yl)carbonyl)-8-azabicyclo[3.2.1]octan-3-yl)amino)-6,7-difluoroquinolin-2(1H)-one (at pH 8.5 and 25°C) [Naik 2014]; 0.000007 mM for 4-((1-((5-chloro-1-methyl-1H-pyrazol-4-yl)carbonyl)piperidin-4-yl)amino)-7-fluoroquinolin-2(1H)-one (at pH 8.5 and 25°C) [Naik 2014]; 0.000008 mM for 4-(((1R,3R,5S)-8-((5-chloro-1-methyl-1H-pyrazol-4-yl)carbonyl)-8-azabicyclo[3.2.1]octan-3-yl)amino)-6,7-difluoro-1-methylquinolin-2(1H)-one (at pH 8.5 and 25°C) [Naik 2014]; 0.000009 mM for 4-((1-((5-chloro-1-methyl-1H-pyrazol-4-yl)carbonyl)piperidin-4-yl)amino)-7,8-difluoroquinolin-2(1H)-one (at pH 8.5 and 25°C) [Naik 2014]
IC50 in Mycobacterium tuberculosis: 0.000009 mM for 4-((3-endo-8-((5-chloro-1-methyl-1H-pyrazol-4-yl)carbonyl)-8-azabicyclo[3.2.1]oct-3-yl)amino)-6,7-difluoroquinolin-2(1H)-one (at pH 8.5 and 25°C) [Naik 2014]; 0.000011 mM for 4-((1-((1,5-dimethyl-1H-1,2,3-triazol-4-yl)carbonyl)piperidin-4-yl)amino)-6-fluoroquinolin-2(1H)-one (at pH 8.5 and 25°C) [Naik 2014]; 0.000011 mM for 4-((1-((5-chloro-1-methyl-1H-pyrazol-4-yl)carbonyl)piperidin-4-yl)amino)-8-fluoroquinolin-2(1H)-one (at pH 8.5 and 25°C) [Naik 2014]; 0.000012 mM for 4-(((1R,3R,5S)-8-((5-chloro-1-methyl-1H-pyrazol-4-yl)carbonyl)-8-azabicyclo[3.2.1]octan-3-yl)amino)-6-fluoro-1-methylquinolin-2(1H)-one (at pH 8.5 and 25°C) [Naik 2014]; 0.000017 mM for 4-((3-endo-8-((4,5-Dimethyl-1,2-oxazol-3-yl)carbonyl)-8-azabicyclo[3.2.1]oct-3-yl)amino)-6,7-difluoro-1-methylquinolin-2(1H)-one (at pH 8.5 and 25°C) [Naik 2014]; 0.000018 mM for 4-((1-((4,5-dimethyl-1,2-oxazol-3-yl)carbonyl)piperidin-4-yl)-amino)-6,7-difluoroquinolin-2(1H)-one (at pH 8.5 and 25°C) [Naik 2014]; 0.00002 mM for 4-((1-((5-chloro-1-methyl-1H-pyrazol-4-yl)carbonyl)piperidin-4-yl)amino)-6,7-difluoro-1-methylquinolin-2(1H)-one (at pH 8.5 and 25°C) [Naik 2014]; 0.000021 mM for 4-(((2S,4R)-1-((5-chloro-1-methyl-1H-pyrazol-4-yl)carbonyl)-2-methylpiperidin-4-yl)amino)-6,7-difluoroquinolin-2(1H)-one (at pH 8.5 and 25°C) [Naik 2014]; 0.000021 mM for 6-fluoro-4-((1-((1-methyl-5-(trifluoromethyl)-1H-pyrazol-4-yl)-carbonyl)piperidin-4-yl)amino)quinolin-2(1H)-one (at pH 8.5 and 25°C) [Naik 2014]; 0.000026 mM for 4-(((1R,3R,5S)-8-((5-chloro-1-methyl-1H-pyrazol-4-yl)carbonyl)-8-azabicyclo[3.2.1]octan-3-yl)amino)-1-methyl-1,8-naphthyridin-2(1H)-one (at pH 8.5 and 25°C) [Naik 2014]; 0.000026 mM for 4-(((2S,4R)-1-((5-chloro-1-methyl-1H-pyrazol-4-yl)carbonyl)-2-methylpiperidin-4-yl)amino)quinolin-2(1H)-one (at pH 8.5 and 25°C) [Naik 2014]; 0.00003 mM for 4-(((1R,3R,5S)-8-((5-chloro-1-methyl-1H-pyrazol-4-yl)carbonyl)-8-azabicyclo[3.2.1]octan-3-yl)amino)-6-fluoroquinolin-2(1H)-one (at pH 8.5 and 25°C) [Naik 2014]; 0.000038 mM for 4-((1-((4,5-dimethylisoxazol-3-yl)carbonyl)piperidin-4-yl)amino)-6,7-difluoro-1-methylquinolin-2(1H)-one (at pH 8.5 and 25°C) [Naik 2014]; 0.000045 mM for 4-((1-((5-chloro-1-ethyl-1H-pyrazol-4-yl)carbonyl)piperidin-4-yl)-amino)-6-fluoroquinolin-2(1H)-one (at pH 8.5 and 25°C) [Naik 2014]; 0.000053 mM for 4-(((1R,3R,5S)-8-((5-chloro-1-methyl-1H-pyrazol-4-yl)carbonyl)-8-azabicyclo[3.2.1]octan-3-yl)amino)-6-phenylpyridin-2(1H)-one (at pH 8.5 and 25°C) [Naik 2014]

References:
[Trefzer 2010] Trefzer, C.; Rengifo-Gonzalez, M.; Hinner, M.J.; Schneider, P.; Makarov, V.; Cole, S.T.; Johnsson, K. Benzothiazinones: prodrugs that covalently modify the decaprenylphosphoryl-beta-D-ribose 2-epimerase DprE1 of Mycobacterium tuberculosis (2010), J. Am. Chem. Soc., 132, 13663-13665.
[Mikusova 2005] Mikusova, K.; Huang, H.; Yagi, T.; Holsters, M.; Vereecke, D.; DHaeze, W.; Scherman, M.S.; Brennan, P.J.; McNeil, M.R.; Crick, D.C. Decaprenylphosphoryl arabinofuranose, the donor of the D-arabinofuranosyl residues of mycobacterial arabinan, is formed via a two-step epimerization of decaprenylphosphoryl ribose (2005), J. Bacteriol., 187, 8020-8025.
[Christophe 2009] Christophe, T.; Jackson, M.; Hee, K.; Fenistein, D.; Contreras-Dominguez, M.; Kim, J.; Genovesio, A.; Carralot, J.; Ewann, F.; Kim, E.; Lee, S.; Kang, S.; Seo, M.; Eun, J.; Skovierova, H.; Pham, H.; Riccardi, G.; Youn, N.; Marsollier, L.; Kempf, M.; Jol High content screening identifies decaprenyl-phosphoribose 2'-epimerase as a target for intracellular antimycobacterial inhibitors (2009), PLoS Pathog., 5, e1000645.
[Batt 2012] Batt, S.M.; Jabeen, T.; Bhowruth, V.; Quill, L.; Lund, P.A.; Eggeling, L.; Alderwick, L.J.; Fuetterer, K.; Besra, G.S. Structural basis of inhibition of Mycobacterium tuberculosis DprE1 by benzothiazinone inhibitors (2012), Proc. Natl. Acad. Sci. USA, 109, 11354-11359.
[Batt 2015] Batt, S.M.; Cacho Izquierdo, M.; Castro Pichel, J.; Stubbs, C.J.; Vela-Glez Del Peral, L.; Perez-Herran, E.; Dhar, N.; Mouzon, B.; Rees, M.; Hutchinson, J.P.; Young, R.J.; McKinney, J.D.; Barros Aguirre, D.; Ballell, L.; Besra, G.S.; Argyrou, A. Whole cell target engagement identifies novel inhibitors of Mycobacterium tuberculosis decaprenylphosphoryl-beta-D-ribose oxidase (2015), ACS Infect. Dis., 1, 615-626.
[Makarov 2015] Makarov, V.; Neres, J.; Hartkoorn, R.C.; Ryabova, O.B.; Kazakova, E.; Sarkan, M.; Huszar, S.; Piton, J.; Kolly, G.S.; Vocat, A.; Conroy, T.M.; Mikusova, K.; Cole, S.T. The 8-pyrrole-benzothiazinones are noncovalent inhibitors of DprE1 from Mycobacterium tuberculosis (2015), Antimicrob. Agents Chemother., 59, 4446-4452.
[Foo 2016] Foo, C.S.; Lechartier, B.; Kolly, G.S.; Boy-Roettger, S.; Neres, J.; Rybniker, J.; Lupien, A.; Sala, C.; Piton, J.; Cole, S.T. Characterization of DprE1-mediated benzothiazinone resistance in Mycobacterium tuberculosis (2016), Antimicrob. Agents Chemother., 60, 6451-6459.
[Riccardi 2013] Riccardi, G.; Pasca, M.R.; Chiarelli, L.R.; Manina, G.; Mattevi, A.; Binda, C. The DprE1 enzyme, one of the most vulnerable targets of Mycobacterium tuberculosis (2013), Appl. Microbiol. Biotechnol., 97, 8841-8848.
[Landge 2015] Landge, S.; Mullick, A.B.; Nagalapur, K.; Neres, J.; Subbulakshmi, V.; Murugan, K.; Ghosh, A.; Sadler, C.; Fellows, M.D.; Humnabadkar, V.; Mahadevaswamy, J.; Vachaspati, P.; Sharma, S.; Kaur, P.; Mallya, M.; Rudrapatna, S.; Awasthy, D.; Sambandamurthy, V.K.; Pojer, F.; Cole, S.T.; Balganesh, T.S.; Ug, U.g.a. Discovery of benzothiazoles as antimycobacterial agents: Synthesis, structure-activity relationships and binding studies with Mycobacterium tuberculosis decaprenylphosphoryl-beta-D-ribose 2'-oxidase (2015), Bioorg. Med. Chem., 23, 7694-7710.
[Panda 2014] Panda, M.; Ramachandran, S.; Ramachandran, V.; Shirude, P.S.; Humnabadkar, V.; Nagalapur, K.; Sharma, S.; Kaur, P.; Guptha, S.; Narayan, A.; Mahadevaswamy, J.; Ambady, A.; Hegde, N.; Rudrapatna, S.S.; Hosagrahara, V.P.; Sambandamurthy, V.K.; Raichurkar, A. Discovery of pyrazolopyridones as a novel class of noncovalent DprE1 inhibitor with potent anti-mycobacterial activity (2014), J. Med. Chem., 57, 4761-4771.
[Naik 2014] Naik, M.; Humnabadkar, V.; Tantry, S.J.; Panda, M.; Narayan, A.; Guptha, S.; Panduga, V.; Manjrekar, P.; Jena, L.K.; Koushik, K.; Shanbhag, G.; Jatheendranath, S.; Manjunatha, M.R.; Gorai, G.; Bathula, C.; Rudrapatna, S.; Achar, V.; Sharma, S.; Ambady, A.; Hegde, N.; Mahadevaswamy, J.; Kaur, P.; Samb, S.a.m.b.a. 4-aminoquinolone piperidine amides: noncovalent inhibitors of DprE1 with long residence time and potent antimycobacterial activity (2014), J. Med. Chem., 57, 5419-5434.
[Bhutani 2015] Bhutani, I.; Loharch, S.; Gupta, P.; Madathil, R.; Parkesh, R. Structure, dynamics, and interaction of Mycobacterium tuberculosis (Mtb) DprE1 and DprE2 examined by molecular modeling, simulation, and electrostatic studies (2015), PLoS ONE, 10, e0119771.
[Rogacki 2018] Rogacki, M.K.; Pitta, E.; Balabon, O.; Huss, S.; Lopez-Roman, E.M.; Argyrou, A.; Blanco-Ruano, D.; Cacho, M.; Vande Velde, C.M.L.; Augustyns, K.; Ballell, L.; Barros, D.; Bates, R.H.; Cunningham, F.; Van der Veken, P. Identification and profiling of hydantoins-A novel class of potent antimycobacterial DprE1 inhibitors (2018), J. Med. Chem., 61, 11221-11249 .
[Karabanovich 2019] Karabanovich, G.; Dusek, J.; Savkova, K.; Pavlis, O.; Pavkova, I.; Korabecny, J.; Kucera, T.; Kocova Vlckova, H.; Huszar, S.; Konyarikova, Z.; Konecna, K.; JandOurek, O.; Stolaríkova, J.; Kordulakova, J.; Vavrova, K.; Pavek, P. Development of 3,5-dinitrophenyl-containing 1,2,4-triazoles and their trifluoromethyl analogues as highly efficient antitubercular agents inhibiting decaprenylphosphoryl-beta-D-ribofuranose 2'-oxidase (2019), J. Med. Chem., 62, 8115-8139 .